Relations of Homo sapiens TRIR in Comparative Toxicogenomics Database, through Pathway Commons
Gene-to-gene relations here were derived automatically, often by joining two papers through a shared chemical. They need not mean that one gene acts on the other.

TRIR has its state changed by OGA.
TRIR is affected by (-)-demecolcine [PMID 23649840]; Vincristine [PMID 23649840]; aflatoxin B1 [PMID 27153756]; aristolochic acid A [PMID 33212167]; bisphenol A [PMID 33376534]; cadmium atom [PMID 35301059]; cyclosporin A [PMID 25562108]; diazinon [PMID 22964155]; doxorubicin [PMID 29803840]; enzyme inhibitor [PMID 23301498]; ivermectin [PMID 32959892]; perfluorooctanoic acid [PMID 26879310]; ribonucleotide; temozolomide [PMID 31758290]; trichostatin A [PMID 28542535]; vorinostat [PMID 27188386].